putative lipoprotein
KEGG ortholog K09914

[Functional classification]
KEGG Orthology (KO) > Not Included in Pathway or Brite > Poorly characterized > General function prediction only

[Genes in model organisms]
Escherichia coli K-12 MG1655: ybaY
Pseudomonas aeruginosa PAO1: PA3674

[Cross-references]
COG: COG3126

[References]
Vijayakumar SR et al. RpoS-regulated genes of Escherichia coli identified by random lacZ fusion mutagenesis. J Bacteriol 186:8499-507 (2004) PMID:15576800
